Pathway figure: Hexosamine Biosynthetic Pathway (HBP) and O-GlcNAcylation
Paper: O-GlcNAcylation and its role in the immune system. Yi-Hsuan Chang, et al. J Biomed Sci. 2020;27:57. PMC7189445, F1
Possible Homo sapiens genes, matched automatically to the figure's text: GPI, PGM3, UAP1, NAGK, OGT, OGA
Possible Mus musculus genes, matched automatically to the figure's text: Hk, Pgm3, Uap1, Nagk, Ogt, Oga

Caption: Overview of the Hexosamine Biosynthetic Pathway (HBP) and O-GlcNAcylation. The HBP integrates four metabolism pathways, including carbohydrate (glucose), amino acid (glutamine), lipid (Acetyl-CoA) and nucleotide (UTP). Glucose becomes F-6P through the initial two steps shared by the HBP and glycolysis pathway. Only 2–3% F-6P enters the HBP, and in combination with glutamine, Acetyl-CoA and UTP generates UDP-GlcNAc. OGT catalyzes the transfer of GlcNAc moiety onto the serine (S) or threonine (T) site on the protein substrates, while OGA is able to remove the GlcNAc. Free GlcNAc can return to the HBP through the salvage pathway.
